MNXR144035: RXN-5763.c

Reaction: S-adenosyl-L-homocysteine + H(+) + choline = S-adenosyl-L-methionine + N-dimethylethanolamine
Mass and charge balanced.
EC numbers: 2.1.1; 2.1.1.-

The same reaction in each source database:
- MetaCyc RXN-5763: S-adenosyl-L-methionine + N-dimethylethanolamine => H+ + choline + S-adenosyl-L-homocysteine
- ModelSEED rxn24113 (RXN-5763.c): S-Adenosyl-L-methionine + N-dimethylethanolamine = S-Adenosyl-homocysteine + H+ + Choline
- ModelSEED rxn33668 (RXN-5763; rxn1185_v): S-Adenosyl-L-methionine + N-dimethylethanolamine = S-Adenosyl-homocysteine + H+ + Choline
- ModelSEED rxn33669 (RXN-5763; rxn1185_x): S-Adenosyl-L-methionine + N-dimethylethanolamine = S-Adenosyl-homocysteine + H+ + Choline
- ModelSEED rxn33670 (RXN-5763; rxn1185_p): S-Adenosyl-L-methionine + N-dimethylethanolamine = S-Adenosyl-homocysteine + H+ + Choline
